Olfr266 (MGI:MGI:3030100)
GO-CAM causal activity model. Organism: Mus musculus.

Annotated activities:
- Or11i1 acts causally upstream of or within sensory perception of smell [sequence alignment: PMID 14611657]
- Or11i1 acts causally upstream of or within G protein-coupled receptor signaling pathway [sequence alignment: PMID 14611657]
- Or11i1 has olfactory receptor activity [sequence alignment: PMID 14611657]
Other statements:
- Or11i1 (located in membrane) [sequence alignment: PMID 14611657]